Organism: Homo sapiens
Source: CORUM
Cell line: in vitro
Purification: gst pull down
Reference: PMID 15694343

Subunits (2):
- ESR1 (estrogen receptor 1): Estrogen receptor
- RBM23 (RNA binding motif protein 23): Probable RNA-binding protein 23

Complex: ESR1-RBM23 complex
RBM23 (CAPERbeta) is able to interact with estrogen receptor alpha (ESR1) in a ligand-independent manner. RBM23 was also shown to alter alternative splicing of a calcitonin/calcitonin gene-related peptide minigene in a hormone-dependent manner.
Synonyms: ESR1-CAPERbeta complex
Functions: nucleus; response to estradiol; cellular response to hormone stimulus; positive regulation of DNA-templated transcription
Drugs: Using luciferase reporter gene experiments in HeLa cells, it was shown that estradiol (E2) increases the activity of the ESR1-RBM23 complex (PMID: 11704680).
